Caption: Mechanism of miRNA formation and sorting mechanism for exosomal miRNAs. miRNA genes are transcribed by RNA polymerase II as pri-miRNAs, which are processed using two cleavage events to produce mature miRNA. The primary cleavage of animal pri-miRNA is located in the nucleus and produces miRNA precursors with a length of 70 nt and a stem-loop structure, which are referred to as pre-miRNA. The secondary cleavage is located in cytoplasm where pre-miRNA is cleaved to mature miRNAs with 21–23 nt. The cleavages in the maturation process of miRNA are catalyzed by two types of RNase III, i.e., Drosha and Dicer, respectively. Then, the mature miRNAs incorporate into RISC to form a miRISC complex. Mature miRNAs are sorted into exosomes through six mechanisms: (1) the miRNA motif and hnRNPA2B1-dependent pathway, (2) nSMase2-dependent pathway, (3) 3'-end of the miRNA sequence-dependent pathway, (4) endogenous RNA-mediated pathway, (5) Ago2-dependent pathway, and (6) (YBX1)-dependent pathway. pri-miRNA: Primary miRNA transcript; miRISC: miRNA RISC; hnRNPA2B1: Heterogeneous nuclear ribonucleoprotein A2/B1; nSMase2: Neutral sphingomyelinase 2; YBX1: Y-box binding protein 1; miRNAs: microRNAs.
Paper: Effect of Regulatory Network of Exosomes and microRNAs on Neurodegenerative Diseases. Dong Li, et al. Chin Med J (Engl). 2018 Sep 20;131(18):2216-2225. PMC6144844, F2
Pathway figure: Mechanism of miRNA formation and sorting mechanism for exosomal miRNAs
